# Transferred to 1.5.1.34
EC 1.6.99.7
Class: Oxidoreductases > Acting on NADH or NADPH > With unknown physiological acceptors

[Comment]
Transferred entry: dihydropteridine reductase. Now EC 1.5.1.34, 6,7-dihydropteridine reductase

[History]
EC 1.6.99.7 created 1972, modified 1981 (EC 1.6.99.10 created 1978, incorporated 1981), deleted 2003
